EC 1.13.11.39: biphenyl-2,3-diol 1,2-dioxygenase (BRENDA) (part 1 of 4)
Synonyms: 2'-aminobiphenyl-2,3-diol 1,2-dioxygenase, 2,3-DBDO, 2,3-DBPD, 2,3-DHBD, 2,3-DHBP dioxygenase, 2,3-dihydroxy-biphenyl 1,2-dioxygenase, 2,3-dihydroxybiphenyl 1,2-dioxygenase, 2,3-dihydroxybiphenyl 1,2-dioxygenases, 2,3-dihydroxybiphenyl dioxygenase, 2,3-dihydroxybiphenyl-1,2-dioxygenase, 2,3-dihydroxybiphenyl:oxygen 1,2 oxidoreductase, 2,3-diOH-biphenyl 1,2-dioxygenase, 2,3DHBD, 2-aminobiphenyl-2,3-diol-1,2-dioxygenase, 23 OHBP oxygnase, 3-phenylcatechol dioxygenase, biphenyl-2,3-diol dioxygenase, BPDO, BphC, BphC1, BphC1-BN6, BphC2, BphC2-BN6, BphC3, bphC5, BphCLA-4, BphC_JF8, BphC_LA-4, C23o, CarB, CarBaBb, DHB12O, DHBD, EtbC, manganese(II)-dependent 2,3-dihydroxybiphenyl 1,2-dioxygenase, RrbphCI
KEGG pathways: Benzoate degradation; Chlorocyclohexane and chlorobenzene degradation; Microbial metabolism in diverse environments
MetaCyc pathways: 2-hydroxybiphenyl degradation; 2-nitrotoluene degradation; biphenyl degradation; carbazole degradation; catechol degradation to 2-hydroxypentadienoate I; catechol degradation to 2-hydroxypentadienoate II; diphenyl ethers degradation; toluene degradation to 2-hydroxypentadienoate (via toluene-cis-diol); toluene degradation to 2-hydroxypentadienoate I (via o-cresol)
BRENDA pathways: aerobic toluene degradation; phenol degradation

Protein in Rhodococcus globerulus: studied in [Seeger 2001, Asturias 1994, Lee 1994, Kim 1995, Hauschild 1996, Kim 1999, Riegert 1999, McKay 2003]; formerly Acinetobacter sp. strain P6 [Eltis 1993]
Natural substrates and products in Rhodococcus globerulus: biphenyl-2,3-diol + O2 -> 2-hydroxy-6-oxo-6-phenylhexa-2,4-dienoate + H2O [Seeger 2001, Lee 1994, Kim 1995, Hauschild 1996, Kim 1999, Riegert 1999]; biphenyl-2,3-diol + O2 -> 2-hydroxy-6-oxo-6-phenylhexa-2,4-dienoate + H2O (aerobic biphenyl biodegradation pathway) [Eltis 1993, Asturias 1994]
Substrates and products in Rhodococcus globerulus: biphenyl-2,3-diol + O2 -> 2-hydroxy-6-oxo-6-phenylhexa-2,4-dienoate + H2O [Eltis 1993]; biphenyl-2,3-diol + O2 -> 2-hydroxy-6-oxo-6-phenylhexa-2,4-dienoate + H2O (ring metacleavage) [Asturias 1994]; 2',3',5'-trichloro-2,3-dihydroxybiphenyl + O2 -> 2-hydroxy-6-oxo-6-(2',3',5'-trichlorophenyl)-hexa-2,4-dienoate + H2O (49% of activity with 2,3-dihydroxybiphenyl) [McKay 2003]; 2',3'-dichloro-2,3-dihydroxybiphenyl + O2 -> 2-hydroxy-6-oxo-6-(2',3'-dichlorophenyl)-hexa-2,4-dienoate + H2O (25% of activity with 2,3-dihydroxybiphenyl) [McKay 2003]; 2',3'-dichloro-2,3-dihydroxybiphenyl + O2 -> 2-hydroxy-6-oxo-6-(2',3'-dichlorophenyl)-hexa-2,4-dienoate + H2O (57% of activity with 2,3-dihydroxybiphenyl) [McKay 2003]; 2',4'-dichloro-2,3-dihydroxybiphenyl + O2 -> 2-hydroxy-6-oxo-6-(2',4'-dichlorophenyl)-hexa-2,4-dienoate + H2O (33% of activity with 2,3-dihydroxybiphenyl) [McKay 2003]; 2',4'-dichloro-2,3-dihydroxybiphenyl + O2 -> 2-hydroxy-6-oxo-6-(2',4'-dichlorophenyl)-hexa-2,4-dienoate + H2O (63% of activity with 2,3-dihydroxybiphenyl) [McKay 2003]; 2'-chloro-2,3-dihydroxybiphenyl + O2 -> 2-hydroxy-6-oxo-6-(2'-chlorophenyl)-hexa-2,4-dienoate + H2O [McKay 2003]; 2'-chloro-2,3-dihydroxybiphenyl + O2 -> 2-hydroxy-6-oxo-6-(2'-chlorophenyl)-hexa-2,4-dienoate + H2O (50% of activity with 2,3-dihydroxybiphenyl) [McKay 2003]; 2,3-dihydroxybiphenyl + O2 -> 2-hydroxy-6-oxo-6-phenylhexa-2,4-dienoate + H2O [McKay 2003]; 3',4',5'-trichloro-2,3-dihydroxybiphenyl + O2 -> 2-hydroxy-6-oxo-6-(3',4',5'-trichlorophenyl)-hexa-2,4-dienoate + H2O (11% of activity with 2,3-dihydroxybiphenyl) [McKay 2003]; 3',4',5'-trichloro-2,3-dihydroxybiphenyl + O2 -> 2-hydroxy-6-oxo-6-(3',4',5'-trichlorophenyl)-hexa-2,4-dienoate + H2O (26% of activity with 2,3-dihydroxybiphenyl) [McKay 2003]; 3',4'-dichloro-2,3-dihydroxybiphenyl + O2 -> 2-hydroxy-6-oxo-6-(3',4'-dichlorophenyl)-hexa-2,4-dienoate + H2O (49% of activity with 2,3-dihydroxybiphenyl) [McKay 2003]; 3',4'-dichloro-2,3-dihydroxybiphenyl + O2 -> 2-hydroxy-6-oxo-6-(3',4'-dichlorophenyl)-hexa-2,4-dienoate + H2O (59% of activity with 2,3-dihydroxybiphenyl) [McKay 2003]; 3',4'-dichloro-2,3-dihydroxybiphenyl + O2 -> 2-hydroxy-6-oxo-6-(3',4'-dichlorophenyl)-hexa-2,4-dienoate + H2O (61% of activity with 2,3-dihydroxybiphenyl) [McKay 2003]; 3',5'-dichloro-2,3-dihydroxybiphenyl + O2 -> 2-hydroxy-6-oxo-6-(3',5'-dichlorophenyl)-hexa-2,4-dienoate + H2O (15% of activity with 2,3-dihydroxybiphenyl) [McKay 2003]; 3',5'-dichloro-2,3-dihydroxybiphenyl + O2 -> 2-hydroxy-6-oxo-6-(3',5'-dichlorophenyl)-hexa-2,4-dienoate + H2O (49% of activity with 2,3-dihydroxybiphenyl) [McKay 2003]
Substrates and products in Rhodococcus globerulus: 3',5'-dichloro-2,3-dihydroxybiphenyl + O2 -> 2-hydroxy-6-oxo-6-(3',5'-dichlorophenyl)-hexa-2,4-dienoate + H2O (61% of activity with 2,3-dihydroxybiphenyl) [McKay 2003]; 3'-chloro-2,3-dihydroxybiphenyl + O2 -> 2-hydroxy-6-oxo-6-(3'-chlorophenyl)-hexa-2,4-dienoate + H2O [McKay 2003]; 3'-chloro-2,3-dihydroxybiphenyl + O2 -> 2-hydroxy-6-oxo-6-(3'-chlorophenyl)-hexa-2,4-dienoate + H2O (64% of activity with 2,3-dihydroxybiphenyl) [McKay 2003]; 3'-chloro-2,3-dihydroxybiphenyl + O2 -> 2-hydroxy-6-oxo-6-(3'-chlorophenyl)-hexa-2,4-dienoate + H2O (71% of activity with 2,3-dihydroxybiphenyl) [McKay 2003]; 3'-chloro-2,3-dihydroxybiphenyl + O2 -> 2-hydroxy-6-oxo-6-(3'-chlorophenyl)-hexa-2,4-dienoate + H2O (95% of activity with 2,3-dihydroxybiphenyl) [McKay 2003]; 3-methylcatechol + O2 -> ? [McKay 2003]; 4'-chloro-2,3-dihydroxybiphenyl + O2 -> 2-hydroxy-6-oxo-6-(4'-chlorophenyl)-hexa-2,4-dienoate + H2O [McKay 2003]; 4'-chloro-2,3-dihydroxybiphenyl + O2 -> 2-hydroxy-6-oxo-6-(4'-chlorophenyl)-hexa-2,4-dienoate + H2O (61% of activity with 2,3-dihydroxybiphenyl) [McKay 2003]; 4'-chloro-2,3-dihydroxybiphenyl + O2 -> 2-hydroxy-6-oxo-6-(4'-chlorophenyl)-hexa-2,4-dienoate + H2O (77% of activity with 2,3-dihydroxybiphenyl) [McKay 2003]; 4'-chloro-2,3-dihydroxybiphenyl + O2 -> 2-hydroxy-6-oxo-6-(4'-chlorophenyl)-hexa-2,4-dienoate + H2O (84% of activity with 2,3-dihydroxybiphenyl) [McKay 2003]; 4-methylcatechol + O2 -> ? [McKay 2003]; catechol + O2 -> ? [McKay 2003]
Metals and ions in Rhodococcus globerulus: Fe2+ [McKay 2003]
KM in Rhodococcus globerulus: 0.00045 mM for 3'-chloro-2,3-dihydroxybiphenyl (25°C, pH 7.5) [McKay 2003]; 0.001 mM for 2,3-Dihydroxybiphenyl (25°C, pH 7.5) [McKay 2003]; 0.001 mM for 2'-chloro-2,3-dihydroxybiphenyl (25°C, pH 7.5) [McKay 2003]; 0.0015 mM for 4'-chloro-2,3-dihydroxybiphenyl (25°C, pH 7.5) [McKay 2003]; 0.01 mM for 3'-chloro-2,3-dihydroxybiphenyl (25°C, pH 7.5) [McKay 2003]; 0.011 mM for 4'-chloro-2,3-dihydroxybiphenyl (25°C, pH 7.5) [McKay 2003]; 0.012 mM for 4'-chloro-2,3-dihydroxybiphenyl (25°C, pH 7.5) [McKay 2003]; 0.018 mM for 2'-chloro-2,3-dihydroxybiphenyl (25°C, pH 7.5) [McKay 2003]; 0.019 mM for 2'-chloro-2,3-dihydroxybiphenyl (25°C, pH 7.5) [McKay 2003]; 0.026 mM for 2,3-Dihydroxybiphenyl (25°C, pH 7.5) [McKay 2003]; 0.029 mM for 2,3-Dihydroxybiphenyl (25°C, pH 7.5) [McKay 2003]; 0.1 mM for 3-methylcatechol (25°C, pH 7.5) [McKay 2003]; 1.23 mM for 3-methylcatechol (25°C, pH 7.5) [McKay 2003]; 1.94 mM for 3-methylcatechol (25°C, pH 7.5) [McKay 2003]; 2.4 mM for catechol (25°C, pH 7.5) [McKay 2003]; 2.8 mM for 4-methylcatechol (25°C, pH 7.5) [McKay 2003]; 61 mM for 4-methylcatechol (25°C, pH 7.5) [McKay 2003]; 93 mM for 4-methylcatechol (25°C, pH 7.5) [McKay 2003]
kcat in Rhodococcus globerulus: 0.016 s-1 for catechol (25°C, pH 7.5) [McKay 2003]; 0.064 s-1 for 4-methylcatechol (25°C, pH 7.5) [McKay 2003]; 0.24 s-1 for 4-methylcatechol (25°C, pH 7.5) [McKay 2003]; 0.25 s-1 for 2'-chloro-2,3-dihydroxybiphenyl (25°C, pH 7.5) [McKay 2003]; 0.36 s-1 for 4-methylcatechol (25°C, pH 7.5) [McKay 2003]; 0.92 s-1 for catechol (25°C, pH 7.5) [McKay 2003]; 3.5 s-1 for 2'-chloro-2,3-dihydroxybiphenyl (25°C, pH 7.5) [McKay 2003]; 4 s-1 for 3'-chloro-2,3-dihydroxybiphenyl (25°C, pH 7.5) [McKay 2003]; 4.4 s-1 for 3-methylcatechol (25°C, pH 7.5) [McKay 2003]; 4.5 s-1 for 4'-chloro-2,3-dihydroxybiphenyl (25°C, pH 7.5) [McKay 2003]; 4.8 s-1 for 2,3-Dihydroxybiphenyl (25°C, pH 7.5) [McKay 2003]; 7.5 s-1 for 2'-chloro-2,3-dihydroxybiphenyl (25°C, pH 7.5) [McKay 2003]; 8.3 s-1 for 4'-chloro-2,3-dihydroxybiphenyl (25°C, pH 7.5) [McKay 2003]; 8.5 s-1 for 3'-chloro-2,3-dihydroxybiphenyl (25°C, pH 7.5) [McKay 2003]; 9.8 s-1 for 3-methylcatechol (25°C, pH 7.5) [McKay 2003]; 9.8 s-1 for 2,3-Dihydroxybiphenyl (25°C, pH 7.5) [McKay 2003]; 12 s-1 for 3'-chloro-2,3-dihydroxybiphenyl (25°C, pH 7.5) [McKay 2003]; 13.6 s-1 for 3-methylcatechol (25°C, pH 7.5) [McKay 2003]; 16.5 s-1 for 2,3-Dihydroxybiphenyl (25°C, pH 7.5) [McKay 2003]; 18.8 s-1 for 4'-chloro-2,3-dihydroxybiphenyl (25°C, pH 7.5) [McKay 2003]
Specific activity in Rhodococcus globerulus: 7.5 µmol/min/mg [McKay 2003]; 20 µmol/min/mg [McKay 2003]; 30 µmol/min/mg [McKay 2003]
Subunits in Rhodococcus globerulus: hexamer (6 * 21000) [Asturias 1994]; x * 28000, SDS-PAGE [McKay 2003]; x * 34000, SDS-PAGE [McKay 2003]; x * 29000, SDS-PAGE [McKay 2003]
Molecular weight in Rhodococcus globerulus: 21000 Da (6 * 21000) [Asturias 1994]; 120000 Da [Asturias 1994]; 28000 Da (x * 28000, SDS-PAGE) [McKay 2003]; 29000 Da (x * 29000, SDS-PAGE) [McKay 2003]; 34000 Da (x * 34000, SDS-PAGE) [McKay 2003]
Oxidation stability in Rhodococcus globerulus: 50% loss of activity after 4.5 min in air-satured buffer [McKay 2003]; 50% loss of activity after 43 min in air-satured buffer [McKay 2003]; 50% loss of activity after 7.2 min in air-satured buffer [McKay 2003]
Cloning in Rhodococcus globerulus: nucleotide sequence of bhpB and 3 bphC genes determined, 2 enzymes expressed in Escherichia coli K38 [Asturias 1994]
Purification in Rhodococcus globerulus: recombinant enzyme, expressed in Escherichia coli [Asturias 1994]
Names used in Rhodococcus globerulus: BphC1 [McKay 2003]; BphC2 [McKay 2003]; BphC3 [McKay 2003]

Protein in Dyella ginsengisoli: bphC (A9QT35) (LA-4) [Li 2009]; studied in [Qu 2013, Qu 2014]; gene bphC [Zhang 2011]
Natural substrates and products in Dyella ginsengisoli: biphenyl-2,3-diol + O2 -> 2-hydroxy-6-oxo-6-phenylhexa-2,4-dienoate [Qu 2013, Qu 2014]
Substrates and products in Dyella ginsengisoli: 2,3-dihydroxybiphenyl + O2 -> 2-hydroxy-6-oxo-6-phenylhexa-2,4-dienoate + H2O (best substrate) [Li 2009]; 3-methylcatechol + O2 -> 2-hydroxy-6-oxohepta-2,4-dienoate [Li 2009, Qu 2014]; 4-chlorocatechol + O2 -> 4-chloro-2-hydroxy-6-oxohexa-2,4-dienoate [Li 2009]; 4-methylcatechol + O2 -> 2-hydroxy-4-methyl-6-oxohexa-2,4-dienoate [Li 2009]; catechol + O2 -> ? [Li 2009]; 3-methylcatechol + O2 -> ? [Zhang 2011]; 4-methylcatechol + O2 -> ? [Zhang 2011]; catechol + O2 -> cis,cis-muconate [Zhang 2011]; catechol + O2 -> 2-hydroxymuconate semialdehyde [Qu 2014]
Metals and ions in Dyella ginsengisoli: Ca2+ [Li 2009]; Fe2+ (is an iron (II)-dependent type I extradiol dioxygenase) [Li 2009]; Mg2+ [Li 2009]; Ba2+ has no effect [Li 2009]; Fe2+ (required) [Qu 2014]
Inhibitors (-) in Dyella ginsengisoli: Cu2+ [Li 2009]; H2O2 [Li 2009]; KI (600 mM reduces specific activity by 35%) [Li 2009]; L-ascorbic acid (completely inhibits at concentrations over 25 mM) [Li 2009]; SDS (1.25 mM inhibits nearly 60%) [Li 2009]
KM in Dyella ginsengisoli: 0.0189 mM for 2,3-Dihydroxybiphenyl (pH 8.0, 20°C) [Li 2009]; 0.0496 mM for 4-Chlorocatechol (pH 8.0, 20°C) [Li 2009]; 0.0688 mM for 3-methylcatechol (pH 8.0, 20°C) [Li 2009]; 0.281 mM for catechol (pH 8.0, 20°C) [Li 2009]; 0.3597 mM for 4-methylcatechol (pH 8.0, 20°C) [Li 2009]; Michaelis-Menten kinetics [Qu 2014]; 0.00364 mM for biphenyl-2,3-diol (pH 8.0, 30°C, free enzyme) [Qu 2014]; 0.01022 mM for biphenyl-2,3-diol (pH 8.0, 30°C, immobilized enzyme) [Qu 2014]
kcat in Dyella ginsengisoli: 0.7 s-1 for 4-methylcatechol (pH 8.0, 20°C) [Li 2009]; 1 s-1 for 4-Chlorocatechol (pH 8.0, 20°C) [Li 2009]; 6.7 s-1 for catechol (pH 8.0, 20°C) [Li 2009]; 16 s-1 for 3-methylcatechol (pH 8.0, 20°C) [Li 2009]; 84.1 s-1 for 2,3-Dihydroxybiphenyl (pH 8.0, 20°C) [Li 2009]; 20.63 s-1 for biphenyl-2,3-diol (pH 8.0, 30°C, immobilized enzyme) [Qu 2014]; 79.65 s-1 for biphenyl-2,3-diol (pH 8.0, 30°C, free enzyme) [Qu 2014]
kcat/KM in Dyella ginsengisoli: 2 mM-1 s-1 for 4-methylcatechol (pH 8.0, 20°C) [Li 2009]; 20 mM-1 s-1 for 4-Chlorocatechol (pH 8.0, 20°C) [Li 2009]; 24 mM-1 s-1 for catechol (pH 8.0, 20°C) [Li 2009]; 233 mM-1 s-1 for 3-methylcatechol (pH 8.0, 20°C) [Li 2009]; 4450 mM-1 s-1 for 2,3-Dihydroxybiphenyl (pH 8.0, 20°C) [Li 2009]
Specific activity in Dyella ginsengisoli: 118.3 µmol/min/mg (with 2,3-dihydroxybiphenyl as substrate) [Li 2009]; 10.74 µmol/min/mg (pH 8.0, 30°C, immobilized enzyme, substrate biphenyl-2,3-diol) [Qu 2014]
Function in Dyella ginsengisoli: modeling of substrates into the active site of the enzyme using BphC from Burkholderia xenovorans strain LB400, which has 74% identity, as the templates, molecular docking studies, overview [Qu 2013]; analysis of the interaction between BphC_LA-4 and catecholic substrates by homology modeling and molecular docking, model of the BphC_LA-4-catechol complex, overview. BphC_LA-4 presents lower binding affinity towards 4-methylcatechol in comparison with 3-methylcatechol and catechol. A BphC_LA-4 enzyme electrode prepared by SiO2 sol-gel shows good response to all these three catecholic compounds [Zhang 2011]; enzyme structure molecular simulation, overview [Qu 2014]
Variants in Dyella ginsengisoli: construction of a multistep conversion system of para-substituted phenols by recombinant phenol hydroxylase and 2,3-dihydroxybiphenyl 1,2-dioxygenase using substrates 4-fluorophenol, 4-chlorophenol, 4-bromophenol, 4-nitrophenol, and 4-cresol, mass spectrometric product analysis, overview [Qu 2013]; usage of the enzyme for construction of a catechol biosensor, method development involving PlackettBurman design and response surface methodology, overview. Maximal specific activity of BphC_LA-4 is about 0.58 U/mg with catechol as substrate. the BphC_LA-4 enzyme electrode prepared by SiO2 solgel shows good response to all these three catecholic compounds [Zhang 2011]; immobilization of the enzyme BphC on mesoporous silica SBA-15 in order to improve its stability with relatively high retaining activities. By Fourier transformed infrared spectroscopy (FTIR) and N2 adsorption/desorption isotherms, BphC is confirmed to be successfully adsorbed and captured on SBA-15. Under the experimental conditions, the maximum loading amount reaches 124.6 mg protein/g support at pH 6.0. The immobilized BphC is more stable at 4°C than the free enzyme and the thermostability of BphC is significantly improved by immobilization compared to the wild-type enzyme, while the catalytic efficiency with biphenyl-2,3-diol is reduced. The activity and stability alteration occur due to the changes of secondary structure of BphC. Mechanism of immobilization [Qu 2014]
pH optimum in Dyella ginsengisoli: 8 [Li 2009]; 8 (assay at) [Zhang 2011]; 8 (immobilized enzyme) [Qu 2014]
pH range in Dyella ginsengisoli: 7-9 (pH 7.0: about 50% of maximal activity, pH 9.0: about 45% of maximal activity) [Li 2009]; 6-10 (activity range of immobilized enzyme) [Qu 2014]
Temperature optimum in Dyella ginsengisoli: 40 °C [Li 2009]; 20 °C (assay at) [Zhang 2011]; 40 °C (free enzyme) [Qu 2014]; 45 °C (immobilized enzyme) [Qu 2014]
Temperature range in Dyella ginsengisoli: 20-70 °C (20°C: about 75% of maximal activity, 70°C: about 85% of maximal activity) [Li 2009]; 15-55 °C (activity range of immobilized enzyme) [Qu 2014]
Thermal stability in Dyella ginsengisoli: 40 °C (purified immobilized BphC possess 90% of its initial activity after incubating for 4 h) [Qu 2014]
Storage in Dyella ginsengisoli: 4°C, purified immobilized enzyme BphC,16% of its initial activity after 5 days, the purified free enzyme loses its activity rapidly within 12 h [Qu 2014]
Cloning in Dyella ginsengisoli: subcloned into the pET28(a) vector, yielding pET-bphC and overexpressed in Escherichia coli BL21 (DE3) [Li 2009]; expression in Escherichia coli strain BL21 (DE3) [Qu 2013]; gene bphC, expressionin Escherichia coli strain BL21 (DE3) [Zhang 2011]
Purification in Dyella ginsengisoli: by gel filtration, more than 95% pure [Li 2009]
Names used in Dyella ginsengisoli: 2,3-dihydroxybiphenyl 1,2-dioxygenase [Li 2009, Qu 2013, Zhang 2011, Qu 2014]; BphC [Li 2009, Zhang 2011, Qu 2014]; BphCLA-4 [Qu 2013]; BphC_LA-4 [Zhang 2011]

Protein in Achromobacter sp.: B3VTK1, B3VTL5 (isolated from petroleum-contaminated soil, gene bphC3; B3VTK1: BphC1; isolated from petroleum-contaminated soil, gene bphC1; B3VTL5: BphC2; isolated from petroleum-contaminated soil, gene bphC2) [Cao 2013]
Natural substrates and products in Achromobacter sp.: biphenyl-2,3-diol + O2 -> 2-hydroxy-6-oxo-6-phenylhexa-2,4-dienoate [Cao 2013]
Substrates and products in Achromobacter sp.: 3-methylcatechol + O2 -> ? [Cao 2013]; 4-methylcatechol + O2 -> ? [Cao 2013]; biphenyl-2,3-diol + O2 -> 2-hydroxy-6-oxo-6-phenylhexa-2,4-dienoate (highly preferred substrate) [Cao 2013]; catechol + O2 -> cis,cis-muconate [Cao 2013]
Metals and ions in Achromobacter sp.: Fe2+ (activates 270%) [Cao 2013]; no effect by Fe3+, Mg2+ and Ca2+ [Cao 2013]; no effect by Fe3+, Mg2+ and Ca2+, poor activating effect by Fe2+ [Cao 2013]
Inhibitors (-) in Achromobacter sp.: Ca2+ [Cao 2013]; Co2+ [Cao 2013]; Cu2+ [Cao 2013]; Fe2+ [Cao 2013]; Fe3+ (slight inhibition) [Cao 2013]; Mg2+ [Cao 2013]
KM in Achromobacter sp.: 0.0021 mM for 3-methylcatechol (pH 7.5, 30°C) [Cao 2013]; 0.00213 mM for biphenyl-2,3-diol (pH 7.5, 30°C) [Cao 2013]; 0.0049 mM for biphenyl-2,3-diol (pH 7.5, 30°C) [Cao 2013]; 0.0062 mM for catechol (pH 7.5, 30°C) [Cao 2013]; 0.01672 mM for catechol (pH 7.5, 30°C) [Cao 2013]; 0.0273 mM for 4-methylcatechol (pH 7.5, 30°C) [Cao 2013]; 0.0391 mM for biphenyl-2,3-diol (pH 7.5, 30°C) [Cao 2013]; 0.0616 mM for 3-methylcatechol (pH 7.5, 30°C) [Cao 2013]; 0.0976 mM for catechol (pH 7.5, 30°C) [Cao 2013]; 0.1306 mM for 3-methylcatechol (pH 7.5, 30°C) [Cao 2013]; 0.2824 mM for 4-methylcatechol (pH 7.5, 30°C) [Cao 2013]; 0.3605 mM for 4-methylcatechol (pH 7.5, 30°C) [Cao 2013]
kcat in Achromobacter sp.: 1.19 s-1 for 4-methylcatechol (pH 7.5, 30°C) [Cao 2013]; 3.25 s-1 for 4-methylcatechol (pH 7.5, 30°C) [Cao 2013]; 7.36 s-1 for catechol (pH 7.5, 30°C) [Cao 2013]; 8.78 s-1 for biphenyl-2,3-diol (pH 7.5, 30°C) [Cao 2013]; 9.87 s-1 for catechol (pH 7.5, 30°C) [Cao 2013]; 10.15 s-1 for 3-methylcatechol (pH 7.5, 30°C) [Cao 2013]; 12.02 s-1 for 3-methylcatechol (pH 7.5, 30°C) [Cao 2013]; 21.63 s-1 for 3-methylcatechol (pH 7.5, 30°C) [Cao 2013]; 43.2 s-1 for 4-methylcatechol (pH 7.5, 30°C) [Cao 2013]; 52.56 s-1 for catechol (pH 7.5, 30°C) [Cao 2013]; 53.83 s-1 for biphenyl-2,3-diol (pH 7.5, 30°C) [Cao 2013]; 86.32 s-1 for biphenyl-2,3-diol (pH 7.5, 30°C) [Cao 2013]
kcat/KM in Achromobacter sp.: 4.21 mM-1 s-1 for 4-methylcatechol (pH 7.5, 30°C) [Cao 2013]; 9 mM-1 s-1 for 4-methylcatechol (pH 7.5, 30°C) [Cao 2013]; 92 mM-1 s-1 for 3-methylcatechol (pH 7.5, 30°C) [Cao 2013]; 101.1 mM-1 s-1 for catechol (pH 7.5, 30°C) [Cao 2013]; 164.8 mM-1 s-1 for 3-methylcatechol (pH 7.5, 30°C) [Cao 2013]; 224.6 mM-1 s-1 for biphenyl-2,3-diol (pH 7.5, 30°C) [Cao 2013]; 440.2 mM-1 s-1 for catechol (pH 7.5, 30°C) [Cao 2013]; 1582 mM-1 s-1 for 4-methylcatechol (pH 7.5, 30°C) [Cao 2013]; 8477 mM-1 s-1 for catechol (pH 7.5, 30°C) [Cao 2013]; 10300 mM-1 s-1 for 3-methylcatechol (pH 7.5, 30°C) [Cao 2013]; 10990 mM-1 s-1 for biphenyl-2,3-diol (pH 7.5, 30°C) [Cao 2013]; 40530 mM-1 s-1 for biphenyl-2,3-diol (pH 7.5, 30°C) [Cao 2013]
Function in Achromobacter sp.: metabolism (BphC1 plays a role in the upstream and downstream metabolic pathways of biphenyl, overview) [Cao 2013]; metabolism (BphC2 might play a supplementary role and contribute more to the upstream than to the downstream pathway of biphenyl, overview) [Cao 2013]; metabolism (BphC3 plays a role in the upstream and downstream metabolic pathways of biphenyl, overview) [Cao 2013]
Expression in Achromobacter sp.: up-regulated (gene bphC2 is constitutively expressed in strain BP3) [Cao 2013]; up-regulated (gene bphC3 is induced by both biphenyl and toluene) [Cao 2013]; up-regulated (the bphC1 gene is only induced by biphenyl) [Cao 2013]
pH optimum in Achromobacter sp.: 8 [Cao 2013]; 8-9 [Cao 2013]; 9 [Cao 2013]
pH range in Achromobacter sp.: 5-10 (activity range, profile overview) [Cao 2013]
Temperature optimum in Achromobacter sp.: 30 °C [Cao 2013]; 40 °C [Cao 2013]
Temperature range in Achromobacter sp.: 10-60 °C (activity range, profile overview) [Cao 2013]
Cloning in Achromobacter sp.: gene bphC1, DNA and amino acid sequence determination and analysis, sequence comparisons and phylogenetic tree, expression in in Escherichia coli strain BL21 [Cao 2013]; gene bphC2, DNA and amino acid sequence determination and analysis, sequence comparisons and phylogenetic tree, expression in in Escherichia coli strain BL21 [Cao 2013]; gene bphC3, DNA and amino acid sequence determination and analysis, sequence comparisons and phylogenetic tree, expression in in Escherichia coli strain BL21 [Cao 2013]
Names used in Achromobacter sp.: 2,3-dihydroxybiphenyl 1,2-dioxygenase [Cao 2013]; BphC [Cao 2013]; BphC1 [Cao 2013]; BphC2 [Cao 2013]; BphC3 [Cao 2013]

Protein in Pseudomonas putida: studied in [Ishigooka 1986, Hayase 1990, Asturias 1994, Lloyd-Jones 1995, Hauschild 1996, Imbeault 2000, Vaillancourt 2002]; bphC (Q52032) [Khan 1988, Lee 1994, Khan 1996, Khan 1997]
Natural substrates and products in Pseudomonas putida: biphenyl-2,3-diol + O2 -> 2-hydroxy-6-oxo-6-phenylhexa-2,4-dienoate + H2O [Ishigooka 1986, Hayase 1990, Asturias 1994, Lee 1994, Lloyd-Jones 1995, Hauschild 1996, Khan 1996, Imbeault 2000, Vaillancourt 2002]; biphenyl-2,3-diol + O2 -> 2-hydroxy-6-oxo-6-phenylhexa-2,4-dienoate + H2O (third step in biphenyl degradation pathway) [Khan 1997]
Substrates and products in Pseudomonas putida: 3-methylcatechol + O2 -> 2-hydroxy-6-oxohepta-2,4-dienoate [Ishigooka 1986, Hauschild 1996, Khan 1996, Vaillancourt 2002]; catechol + O2 -> ? [Ishigooka 1986, Khan 1988, Lee 1994, Hauschild 1996, Khan 1996, Khan 1997, Vaillancourt 2002]; 4-chlorocatechol + O2 -> 4-chloro-2-hydroxy-6-oxohexa-2,4-dienoate [Khan 1988, Lee 1994, Khan 1997]; 4-methylcatechol + O2 -> 2-hydroxy-4-methyl-6-oxohexa-2,4-dienoate [Khan 1988, Lee 1994, Khan 1997]; biphenyl-2,3-diol + O2 -> 2-hydroxy-6-oxo-6-phenylhexa-2,4-dienoate + H2O [Khan 1988, Khan 1997]; 3-methylcatechol + O2 -> 2-hydroxy-6-oxohepta-2,4-dienoate (strain OU83) [Lee 1994]; 4-chloro-2,3-dihydroxybiphenyl + O2 -> 3-chloro-2-hydroxy-6-oxo-6-phenylhexa-2,4-dienoate [Khan 1996, Khan 1997]; 3,4-dihydroxybiphenyl is no substrate [Khan 1996]; strain 3,4-dihydroxybiphenyl is no substrate [Khan 1997]
Metals and ions in Pseudomonas putida: Fe2+ [Lloyd-Jones 1995, Imbeault 2000]; Fe2+ (significantly enhances activity) [Khan 1996, Khan 1997]
Inhibitors (-) in Pseudomonas putida: 3-chlorocatechol [Lloyd-Jones 1995, Vaillancourt 2002]; 3-methylcatechol [Lloyd-Jones 1995]; 4-Chlorocatechol [Lloyd-Jones 1995]; 4-methylcatechol [Lloyd-Jones 1995]; EDTA [Khan 1996]; 1,10-phenanthroline (5 mM 30 min) [Khan 1997]; 8-hydroxyquinoline (5 mM 30 min) [Khan 1997]; CdCl2 [Khan 1997]; CuSO4 [Khan 1997]; diethyldithiocarbamic acid (5 mM 30 min) [Khan 1997]; Fe3+ [Khan 1997]; FeCl3 [Khan 1997]; HgCl2 [Khan 1997]; iodoacetic acid (5 mM 30 min) [Khan 1997]; N-ethylmaleimide (5 mM 30 min) [Khan 1997]; NiSO4 [Khan 1997]
KM in Pseudomonas putida: 0.014 mM for 2,3-Dihydroxybiphenyl (strain OU83) [Khan 1988]; 0.0125 mM for 2,3-Dihydroxybiphenyl (strain OU83) [Khan 1996]; 0.0145 mM for 2,3-Dihydroxybiphenyl (strain OU83) [Khan 1997]
Specific activity in Pseudomonas putida: 57.3 µmol/min/mg (strain OU83) [Lee 1994]; 380 µmol/min/mg [Khan 1996]
Subunits in Pseudomonas putida: octamer [Lee 1994, Hauschild 1996]; octamer (8 * 32000, SDS-PAGE) [Khan 1996]; octamer (8 * 31900, nucleotide sequence) [Khan 1996]; octamer (8 * 34000, SDS-PAGE) [Khan 1997]
Molecular weight in Pseudomonas putida: 31900 Da (8 * 31900, nucleotide sequence) [Khan 1996]; 32000 Da (8 * 32000, SDS-PAGE) [Khan 1996]; 256000 Da (gel filtration) [Khan 1996]; 34000 Da (SDS-PAGE) [Khan 1997]; 270000 Da (gel filtration) [Khan 1997]
pH optimum in Pseudomonas putida: 8 [Khan 1997]
pH range in Pseudomonas putida: 7-9 [Khan 1997]
Temperature optimum in Pseudomonas putida: 25 °C [Khan 1997]
Thermal stability in Pseudomonas putida: 37-65 °C (loses 47% of the activity at 37°C and all activity at 65°C) [Khan 1997]
Storage in Pseudomonas putida: 25°C, 30% activity lost when stored for 8 h [Khan 1996]
Cloning in Pseudomonas putida: construction of a genomic library of Pseudomonas putida strain OU83 in cosmid pCP13, expression of the 2,3-dioxygenase gene in Escherichia coli [Khan 1988]; entire bphABCD genes cloned from chromosomal DNA [Hayase 1990]; strain KF715 [Lee 1994]; strain OU83, gene bphC, strain OU83, 2 different 2,3-DBPDs cloned with plasmid pAW590 and expressed in Escherichia coli JM109 [Lee 1994, Khan 1996]; nucleotide sequence of gene bphC cloned into pQE1 [Khan 1997]
Purification in Pseudomonas putida: recombinant enzyme, expressed in Escherichia coli SG13009(pREP4)(pAKC1) [Khan 1997]
Names used in Pseudomonas putida: 2,3-DHBD [Khan 1988, Lee 1994]; 3-phenylcatechol dioxygenase [Khan 1988]; 23 OHBP oxygenase [Hayase 1990]; C23o [Lloyd-Jones 1995]; 2,3-DBPD [Khan 1996]

Protein in Rhodococcus pyridinivorans: bphC2 (Q6QF56), bphC1 (Q6QF57) (bphC1 (Q6QF57): fragment) [Yang 2008]
Substrates and products in Rhodococcus pyridinivorans: 2,3-dihydroxybiphenyl + O2 -> 2-hydroxy-6-oxo-6-phenylhexa-2,4-dienoate [Yang 2008]; 3-chlorocatechol + O2 -> ? [Yang 2008]; 3-methylcatechol + O2 -> 2-hydroxy-6-oxohepta-2,4-dienoate [Yang 2008]; 4-methylcatechol + O2 -> ? [Yang 2008]; catechol + O2 -> 2-hydroxymuconate semialdehyde [Yang 2008]
Metals and ions in Rhodococcus pyridinivorans: Co2+ (0.1 mM, stimulates by 154%) [Yang 2008]; Fe (0.8 mol iron per mol subunit of BphC1) [Yang 2008]; Fe (1.0 mol iron per mol subunit of BphC1) [Yang 2008]; Mn2+ (0.1 mM, stimulates by 150%) [Yang 2008]; Mn2+ (0.1 mM, stimulates by 164%) [Yang 2008]
Inhibitors (-) in Rhodococcus pyridinivorans: Co2+ (1 mM, 89% inhibition; complete inhibition by 0.1 mM and 1 mM) [Yang 2008]; Cu2+ (0.1 mM caused 92% inhibition; 0.1 mM caused 92% inhibition) [Yang 2008]; Fe3+ (0.1 mM, 12% inhibition. 1 mM, 88% inhibition; 0.1 mM, 21% inhibition. 1 mM, 91% inhibition) [Yang 2008]; H2O2 (0.05 mM, complete inhibition; 0.05 mM, complete inhibition) [Yang 2008]; Mn2+ (1 mM, 87% inhibition) [Yang 2008]
KM in Rhodococcus pyridinivorans: 0.0003 mM for 2,3-Dihydroxybiphenyl (60°C) [Yang 2008]; 0.001 mM for 2,3-Dihydroxybiphenyl (25°C) [Yang 2008]; 0.06 mM for 2,3-Dihydroxybiphenyl (25°C) [Yang 2008]; 0.12 mM for catechol (60°C) [Yang 2008]; 0.4 mM for catechol (25°C) [Yang 2008]; 0.54 mM for catechol (25°C) [Yang 2008]; 0.8 mM for 3-chlorocatechol (60°C) [Yang 2008]; 1.1 mM for 3-methylcatechol (60°C) [Yang 2008]; 1.6 mM for 3-chlorocatechol (25°C) [Yang 2008]; 2.1 mM for 3-methylcatechol (25°C) [Yang 2008]; 2.1 mM for 3-chlorocatechol (25°C) [Yang 2008]; 5.6 mM for 4-methylcatechol (25°C) [Yang 2008]; 7.6 mM for 4-methylcatechol (60°C) [Yang 2008]; 11 mM for 4-methylcatechol (25°C) [Yang 2008]; 14.6 mM for 3-methylcatechol (25°C) [Yang 2008]
kcat in Rhodococcus pyridinivorans: 1 s-1 for 4-methylcatechol (60°C) [Yang 2008]; 1 s-1 for 4-methylcatechol (25°C) [Yang 2008]; 2 s-1 for 4-methylcatechol (25°C) [Yang 2008]; 3 s-1 for 3-methylcatechol (25°C) [Yang 2008]; 4 s-1 for 3-chlorocatechol (25°C) [Yang 2008]; 8 s-1 for 3-methylcatechol (25°C) [Yang 2008]; 9 s-1 for 3-chlorocatechol (25°C) [Yang 2008]; 12 s-1 for 2,3-Dihydroxybiphenyl (25°C) [Yang 2008]; 14 s-1 for 3-methylcatechol (60°C) [Yang 2008]; 15 s-1 for 3-chlorocatechol (60°C) [Yang 2008]; 15 s-1 for catechol (25°C) [Yang 2008]; 17 s-1 for 2,3-Dihydroxybiphenyl (25°C) [Yang 2008]; 24 s-1 for catechol (25°C) [Yang 2008]; 40 s-1 for 2,3-Dihydroxybiphenyl (60°C) [Yang 2008]; 50 s-1 for catechol (60°C) [Yang 2008]
Subunits in Rhodococcus pyridinivorans: hexamer (6 * 35000, SDS-PAGE) [Yang 2008]; hexamer (6 * 33000, SDS-PAGE) [Yang 2008]
Molecular weight in Rhodococcus pyridinivorans: 33000 Da (6 * 33000, SDS-PAGE) [Yang 2008]; 35000 Da (6 * 35000, SDS-PAGE) [Yang 2008]; 190000 Da (gel filtration) [Yang 2008]; 220000 Da (gel filtration) [Yang 2008]
pH optimum in Rhodococcus pyridinivorans: 9 [Yang 2008]
Temperature optimum in Rhodococcus pyridinivorans: 30 °C [Yang 2008]; 80 °C [Yang 2008]
Thermal stability in Rhodococcus pyridinivorans: 60 °C (5 min, complete inactivation) [Yang 2008]; 60 °C (1 h, 38% loss of activity) [Yang 2008]; 70 °C (1 h, 59% inhibition) [Yang 2008]
Names used in Rhodococcus pyridinivorans: 2,3-dihydroxybiphenyl 1,2-dioxygenase [Yang 2008]; BphC1 [Yang 2008]; BphC2 [Yang 2008]

References:
[Seeger 2001] Seeger, M.; Camara, B.; Hofer, B. Dehalogenation, denitration, dehydroxylation, and angular attack on substituted biphenyls and related compounds by a biphenyl dioxygenase (2001), J. Bacteriol., 183, 3548-3555.
[Ishigooka 1986] Ishigooka, H.; Yoshida, Y.; Omori, T.; Minoda, Y. Enzymatic dioxygenation of biphenyl-2,3-diol and 3-isopropylcatechol (1986), Agric. Biol. Chem., 50, 1045-1046.
[Khan 1988] Khan, A.; Tewari, R.; Walia, S. Molecular cloning of 3-phenylcatechol dioxygenase involved in the catabolic pathway of chlorinated biphenyl from Pseudomonas putida and its expression in Escherichia coli (1988), Appl. Environ. Microbiol., 54, 2664-2671.
[Hayase 1990] Hayase, N.; Taira, K.; Furukawa, K. Pseudomonas putida KF715 bphABCD operon encoding biphenyl and polychlorinated biphenyl degradation: cloning, analysis, and expression in soil bacteria (1990), J. Bacteriol., 172, 1160-1164.
[Eltis 1993] Eltis, L.D.; Hofmann, B.; Hecht, H.J.; Luensdorf, H.; Timmis, K.N. Purification and crystallization of 2,3-dihydroxybiphenyl 1,2-dioxygenase (1993), J. Biol. Chem., 268, 2727-2732.
[Asturias 1994] Asturias, J.A.; Eltis, L.D.; Prucha, M.; Timmis, K.N. Analysis of three 2,3-dihydroxybiphenyl 1,2-dioxygenases found in Rhodococcus globerulus P6. Identification of a new family of extradiol dioxygenases (1994), J. Biol. Chem., 269, 7807-7815.
[Lee 1994] Lee, J.; Sung, T.K.; Moon, J.; Min, K.R.; Kim, C.K.; Kim, Y. Comparison of enzymic and immunochemical properties of 2,3-dihydroxybiphenyl-1,2-dioxygenases from four Pseudomonas strains (1994), FEMS Microbiol. Lett., 120, 355-362.
[Kim 1995] Kim, E.; Zylstra, G.J. Molecular and biochemical characterization of two meta-cleavage dioxygenases involved in biphenyl and m-xylene degradation by Beijerinckia sp. strain B1 (1995), J. Bacteriol., 177, 3095-3103.
[Lloyd-Jones 1995] Lloyd-Jones, G.; Ogden, R.C.; Williams, P.A. Inactivation of 2,3-dihydroxybiphenyl 1,2-dioxygenase from Pseudomonas sp. strain CB406 by 3,4-dihydroxybiphenyl (4-phenylcatechol) (1995), Biodegradation, 6, 11-17.
[Hauschild 1996] Hauschild, J.E.; Masai, E.; Sugiyama, K.; Hatta, T.; Kimbara, K.; Fukuda, M.; Yano, K. Identification of an alternative 2,3-dihydroxybiphenyl 1,2-dioxygenase in Rhodococcus sp. strain RHA1 and cloning of the gene (1996), Appl. Environ. Microbiol., 62, 2940-2946.
[Khan 1996] Khan, A.A.; Wang, R.F.; Nawaz, M.S.; Cao, W.W.; Cerniglia, C.E. Purification of 2,3-dihydroxybiphenyl 1,2-dioxygenase from Pseudomonas putida OU83 and characterization of the gene (bphC) (1996), Appl. Environ. Microbiol., 62, 1825-1830.
[Khan 1997] Khan, A.A.; Nawaz, M.S.; Cerniglia, C.E. Rapid purification of an active recombinant His-tagged 2,3-dihydroxybiphenyl 1,2-dioxygenase from Pseudomonas putida OU83 (1997), FEMS Microbiol. Lett., 152, 23-29.
[Kim 1999] Kim, S.J.; Shin, H.J.; Park, Y.C.; Kim, Y.; Min, K.H.; Kim, Y.C. The 2,3-dihydroxybiphenyl 1,2-dioxygenase gene (phnQ) of Pseudomonas sp. DJ77: nucleotide sequence, enzyme assay, and comparison with isofunctional dioxygenases (1999), J. Biochem. Mol. Biol., 32, 399-404.
[Riegert 1999] Riegert, U.; Heiss, G.; Kuhm, A.E.; Mueller, C.; Contzen, M.; Knackmuss, H.J.; Stolz, A. Catalytic properties of the 3-chlorocatechol-oxidizing 2,3-dihydroxybiphenyl 1,2-dioxygenase from Sphingomonas sp. strain BN6 (1999), J. Bacteriol., 181, 4812-4817.
[Imbeault 2000] Imbeault, N.Y.; Powlowski, J.B.; Colbert, C.L.; Bolin, J.T.; Eltis, L.D. Steady-state kinetic characterization and crystallization of a polychlorinated biphenyl-transforming dioxygenase (2000), J. Biol. Chem., 275, 12430-12437.
[Vaillancourt 2002] Vaillancourt, F.H.; Labbe, G.; Drouin, N.M.; Fortin, P.D.; Eltis, L.D. The mechanism-based inactivation of 2,3-dihydroxybiphenyl 1,2-dioxygenase by catecholic substrates (2002), J. Biol. Chem., 277, 2019-2027.
[McKay 2003] McKay, D.B.; Prucha, M.; Reineke, W.; Timmis, K.N.; Pieper, D.H. Substrate specificity and expression of three 2,3-dihydroxybiphenyl 1,2-dioxygenases from Rhodococcus globerulus strain P6 (2003), J. Bacteriol., 185, 2944-2951.
[Yang 2008] Yang, X.; Xie, F.; Zhang, G.; Shi, Y.; Qian, S. Purification, characterization, and substrate specificity of two 2,3-dihydroxybiphenyl 1,2-dioxygenase from Rhodococcus sp. R04, showing their distinct stability at various temperature (2008), Biochimie, 90, 1530-1538.
[Li 2009] Li, A.; Qu, Y.; Zhou, J.; Ma, F. Enzyme-substrate interaction and characterization of a 2,3-dihydroxybiphenyl 1,2-dioxygenase from Dyella ginsengisoli LA-4 (2009), FEMS Microbiol. Lett., 292, 231-239.
[Qu 2013] Qu, Y.; Shi, S.; Ma, Q.; Kong, C.; Zhou, H.; Zhang, X.; Zhou, J. Multistep conversion of para-substituted phenols by phenol hydroxylase and 2,3-dihydroxybiphenyl 1,2-dioxygenase (2013), Appl. Biochem. Biotechnol., 169, 2064-2075.
[Zhang 2011] Zhang, Q.; Qu, Y.; Zhou, J.; Zhang, X.; Zhou, H.; Ma, Q.; Li, X. Optimization of 2,3-dihydroxybiphenyl 1,2-dioxygenase expression and its application for biosensor (2011), Biores. Technol., 102, 10553-10560.
[Cao 2013] Cao, L.; Gao, Y.; Wu, G.; Li, M.; Xu, J.; He, J.; Li, S.; Hong, Q. Cloning of three 2,3-dihydroxybiphenyl-1,2-dioxygenase genes from Achromobacter sp. BP3 and the analysis of their roles in the biodegradation of biphenyl (2013), J. Hazard. Mater., 261, 246-252.
[Qu 2014] Qu, Y.; Kong, C.; Zhou, H.; Shen, E.; Wang, J.; Shen, W.; Zhang, X.; Zhang, Z.; Ma, Q.; Zhou, J. Catalytic properties of 2,3-dihydroxybiphenyl 1,2-dioxygenase from Dyella ginsengisoli LA-4 immobilized on mesoporous silica SBA-15 (2014), J. Mol. Catal. B, 99, 136-142 .